ALS2 (amyotrophic lateral sclerosis 2 (juvenile))
Signalling relations curated in SPIKE. Organism: Homo sapiens.

Upstream: ATM regulates (effect not stated) ALS2 by phosphorylation [Matsuoka 2007, PMID 17525332]
Interacts with: YWHAB (Y2H) [PMID 15324660, 17145710]